# Barium cation
KEGG compound C13881
Also called: Ba2+; Barium(2+); Barium ion

## Properties
- Formula: Ba
- Exact mass: 137.9052
- Mol weight: 137.327

## Cross-references
- CAS: 22541-12-4
- PubChem: 854126
- ChEBI: 37136
- PDB-CCD: BA[PDBj]
- NIKKAJI: J643.974H
